Automatic matches of the figure's words to Mus musculus gene names (unchecked): H2-S, Tlr2, Or51e2, Lce1l

Caption: Schematic representation of the possible mechanism of action of A. muciniphila on the control of BP. The potential possible mechanisms of A. muciniphila to control the BP are (1) the degradation of mucin to secrete the SCFAs, especially acetate and propionate that reduces plasma leptin secretion and sympathetic activity through the secretion of GLP-1/GLP-2 in enteroendocrine L-cells via G-protein-coupled receptors; (2) maintenance of gut barrier integrity through the regulation of the tight junctions proteins (occludins, claudins, zona occludens), and activation of TLR2 pathway through the reduction of LPS synthesis and inflammatory markers; (3) utilization of H2S to produce cysteine which improves the BP; (4) direct action (possibly) on the renin-angiotensin-II pathway, and (5) reduction of oxidative stress induced by TMAO through the dietary L-carnitine metabolite
Paper: The potential impact of a probiotic: Akkermansia muciniphila in the regulation of blood pressure—the current facts and evidence. Arun Prasath Lakshmanan, et al. J Transl Med. 2022;20:430. PMC9509630, F1
Pathway figure: Potential impact of a probiotic: Akkermansia muciniphila in the regulation of blood pressure—the current facts and evidence
